Inosine-5'-monophosphate dehydrogenase 2 (gene IMPDH2, UniProt Q3SWY3, BMDBP01002)

Organism: Bos taurus
Type: enzyme
EC: 1.1.1.205
General function: Nucleotide transport and metabolism
Specific function: Catalyzes the conversion of inosine 5'-phosphate (IMP) to xanthosine 5'-phosphate (XMP), the first committed and rate-limiting step in the de novo synthesis of guanine nucleotides, and therefore plays an important role in the regulation of cell growth. Could also have a single-stranded nucleic acid-binding activity and could play a role in RNA and/or DNA metabolism. It may also have a role in the development of malignancy and the growth progression of some tumors.

Associated metabolites:
Inosinic acid; Inosine triphosphate; Potassium; NAD; NADH; Xanthylic acid

Pathways:
Purine Metabolism (SMP0087239); XMP biosynthesis via de novo pathway; XMP from IMP: step 1/1